Organism: Rhizobium rhizogenes (strain K84 / ATCC BAA-868) (Agrobacterium radiobacter)

Sub-pathway: betaine aldehyde from choline (cytochrome c reductase route)
Step 1 of 1: Oxygen-dependent choline dehydrogenase, gene betA (Arad_1351), UniProt B9JBA2, EC 1.1.99.1, 1.2.1.8
  choline + A = betaine aldehyde + AH2 [RHEA:17433]
  betaine aldehyde + NAD(+) + H2O = glycine betaine + NADH + 2 H(+) [RHEA:15305]
  Cofactors: FAD
  Function: Involved in the biosynthesis of the osmoprotectant glycine betaine. Catalyzes the oxidation of choline to betaine aldehyde and betaine aldehyde to glycine betaine at the same rate.
  Evidence for the pathway: by sequence model

Sub-pathway: betaine from betaine aldehyde
Step 1 of 1: Betaine aldehyde dehydrogenase, gene betB (Arad_1352), UniProt B9JBA3, EC 1.2.1.8
  betaine aldehyde + NAD(+) + H2O => glycine betaine + NADH + 2 H(+) [RHEA:15305]
  Cofactors: K(+)
  Function: Involved in the biosynthesis of the osmoprotectant glycine betaine. Catalyzes the irreversible oxidation of betaine aldehyde to the corresponding acid.
  Evidence for the pathway: by sequence model

Pathway: betaine biosynthesis via choline pathway (amine and polyamine biosynthesis) in Rhizobium rhizogenes (strain K84 / ATCC BAA-868) (Agrobacterium radiobacter).
